Organism: Haemophilus somnus 2336
Source: RegPrecise 3
Regulator type: Transcription factor
Regulation mode: repressor
Size: 6 genes in 2 operons
Method: comparative genomics reconstruction; positions are relative to the first gene's start codon

Regulated operons:
Operon galT-galK-galM
  Site: ATTTGTAATCGTTTACATTT at -52 (score 6.3)
  galT (HSM_0108): Galactose-1-phosphate uridylyltransferase (EC 2.7.7.10)
  galK (HSM_0109): Galactokinase (EC 2.7.1.6)
  galM (HSM_0110): Aldose 1-epimerase (EC 5.1.3.3)
Operon mglB-mglA-mglC
  Site: TTATGAAATCGTTTTCATAA at -148 (score 6.3)
  mglB (HSM_0105): Galactose/methyl galactoside ABC transport system, D-galactose-binding periplasmic protein MglB (TC 3.A.1.2.3)
  mglA (HSM_0104): Galactose/methyl galactoside ABC transport system, ATP-binding protein MglA (EC 3.6.3.17)
  mglC (HSM_0103): Galactose/methyl galactoside ABC transporter, permease protein mglC (TC 3.A.1.2.3)

Regulon: GalR regulon
Biological process: Galactose utilization
Effector: Galactose
Regulator family: LacI
Regulog: GalR - Pasteurellales
